Category: Heart Block
Organism: Homo sapiens
Source: DisGeNet, disease

Members (4):
1. CACNA1D, KCNJ5, LMNA, SCN10A